TSC22D1: pathway-derived functional interactions
Reactome functional interaction network. Organism: Homo sapiens.

TSC22D1 is acted on by [expression control] TAF1.